# salicylate,NADH:oxygen oxidoreductase (1-hydroxylating,decarboxylating)
KEGG reaction R06936

## Equation
4-Hydroxymethylsalicylate + Oxygen + NADH + H+ <=> 4-Hydroxymethylcatechol + NAD+ + H2O + CO2

## Compounds
H2O (C00001, H2O)
NAD+ (C00003, C21H28N7O14P2)
NADH (C00004, C21H29N7O14P2)
Oxygen (C00007, O2)
CO2 (C00011, CO2)
H+ (C00080, H)
4-Hydroxymethylsalicylate (C14109, C8H8O4)
4-Hydroxymethylcatechol (C14110, C7H8O3)

## Substrate-product pairs
NAD+ / NADH (RC00001)
4-Hydroxymethylsalicylate / 4-Hydroxymethylcatechol (RC00389)

## Pathways
Naphthalene degradation (map00626)
Microbial metabolism in diverse environments (map01120)

## Enzymes
salicylate 1-monooxygenase (EC 1.14.13.1)

## Orthologs
salicylate hydroxylase (K00480)
